# Tyrosine--tRNA ligase, mitochondrial (gene YARS2, UniProt Q9Y2Z4, HMDBP00619, locus 12p11.21); also called TyrRS, Tyrosine--tRNA ligase, Tyrosyl-tRNA synthetase

Organism: Homo sapiens
Type: enzyme
EC: 6.1.1.1
Location: Mitochondrion matrix
General function: Involved in nucleotide binding
Specific function: Catalyzes the attachment of tyrosine to tRNA(Tyr) in a two-step reaction: tyrosine is first activated by ATP to form Tyr-AMP and then transferred to the acceptor end of tRNA(Tyr) (By similarity).
Domains: tRNA-synt_1b (PF00579)

## Reactions
Adenosine triphosphate + L-Tyrosine + tRNA(Tyr) = Adenosine monophosphate + Pyrophosphate + L-Tyrosyl-tRNA(Tyr) (experimental data; R02918)

## Associated metabolites
L-Tyrosine (PMID 17139284, 17016423, 15840835, 12097643, 12754495); Adenosine monophosphate; Pyrophosphate; Adenosine triphosphate; Phosphate

## Pathways
Aminoacyl-tRNA biosynthesis (map00970)

## Gene Ontology
Biological process: mitochondrial tyrosyl-tRNA aminoacylation
Cellular component: mitochondrial matrix
Component: intracellular part; cytoplasm; cell part
Function: binding; tyrosine-trna ligase activity; nucleotide binding; catalytic activity; nucleoside binding; purine nucleoside binding; adenyl nucleotide binding; adenyl ribonucleotide binding; atp binding; ligase activity; ligase activity, forming carbon-oxygen bonds; ligase activity, forming aminoacyl-trna and related compounds; aminoacyl-trna ligase activity
Molecular function: tyrosine binding; tyrosine-tRNA ligase activity; tRNA binding; ATP binding
Process: trna aminoacylation for protein translation; tyrosyl-trna aminoacylation; metabolic process; trna aminoacylation; trna metabolic process; macromolecule biosynthetic process; translation; ncrna metabolic process; biosynthetic process; cellular macromolecule biosynthetic process; rna metabolic process; macromolecule metabolic process; cellular macromolecule metabolic process

## References
PMID 14702039, PMID 15489334, PMID 19608861, PMID 18187866, PMID 10810093, PMID 15779907